3-hydroxytetradecanoyl-acp (cpd16859) in ModelSEED biochemistry

Formed in:
- NADPH + H+ + 3-oxotetradecanoyl-acp <=> NADP + 3-hydroxytetradecanoyl-acp (rxn12943)
Consumed in:
- 3-hydroxytetradecanoyl-acp <=> H2O + (2E)-Tetradecenoyl-[acp] (rxn12934)